MNXR132205: reaction in the MetaNetX namespace

Reaction: NADH + Iodonitrotetrazolium = Reduced iodonitrotetrazolium + NAD(+)
Not balanced or not checked.
Compounds:
- NADH (MNXM10; chebi:57945), C21H27N7O14P2, charge -2, SMILES NC(=O)C1=CN([C@@H]2O[C@H](COP(=O)([O-])OP(=O)([O-])OC[C@H]3O[C@@H](N4C=NC5=C4N=CN=C5N)[C@H](O)[C@@H]3O)[C@@H](O)[C@H]2O)C=CC1
- Iodonitrotetrazolium (MNXM738398; sabiorkM:29105), CHIN5O2, charge 1, SMILES [H]C1=NN=N[N+]1(I)[N+](=O)[O-]
- Reduced iodonitrotetrazolium (MNXM165110; sabiorkM:29104), C19H14IN5O2, charge 0, SMILES O=[N+]([O-])C1=CC=C(/N=N/C(=N\NC2=CC=C(I)C=C2)C2=CC=CC=C2)C=C1
- NAD(+) (MNXM8; chebi:57540), C21H26N7O14P2, charge -1, SMILES NC(=O)C1=CC=C[N+]([C@@H]2O[C@H](COP(=O)([O-])OP(=O)([O-])OC[C@H]3O[C@@H](N4C=NC5=C4N=CN=C5N)[C@H](O)[C@@H]3O)[C@@H](O)[C@H]2O)=C1
EC numbers: 1.3.1.95 (acryloyl-CoA reductase (NADH)); 1.4.1.13 (glutamate synthase (NADPH))

The same reaction in each source database:
- SABIO-RK 13649: NADH + H+ + Iodonitrotetrazolium = NAD+ + Reduced iodonitrotetrazolium
